2-amino-6-hydroxy-1,4-benzoquinone (cpd47656) in ModelSEED biochemistry

formula C6H4NO3, charge -1, mass 138.102; SMILES NC1=CC(=O)C=C([O-])C1=O; InChIKey DMLGZFNQEJYMOM-UHFFFAOYSA-M

Synonyms: 2-amino-6-hydroxycyclohexa-2,5-diene-1,4-dione

MetaCyc CPD-25898

Formed in:
- O2 + H+ + 2 Reduced-ferredoxins + 6-aminobenzene-1,2,4-triol <=> 2 H2O + 2 Oxidized-ferredoxins + 2-amino-6-hydroxy-1,4-benzoquinone (rxn60455)
Consumed in:
- Donor-H2 + 3-hydroxyanthranilate adenylate + 2-amino-6-hydroxy-1,4-benzoquinone <=> H2O + AMP + Acceptor + 4,6,8-trihydroxydibenzodiazepinone (rxn59690)